Pathway figure: Complement system in AD
Paper: Implication of Complement System and its Regulators in Alzheimer’s Disease. Martin V Kolev, et al. Curr Neuropharmacol. 2009 Mar;7(1):1-8. PMC2724661, F1
Possible Homo sapiens genes, matched automatically to the figure's text: C3, C5, C7, CD59, C9

Caption: The complement system in AD. Binding of C1q and C3 to amyloid plaques can activate the classical and alternative pathways of complement system. No binding of MBL to amyloid plaques and activation of the lectin pathway has been reported. Activation of complement results in cleavage of C3 and C5 by specific enzymes (C3- and C5-convertases) followed by formation of membrane attack complex and cell lysis. Complement is regulated by soluble and membrane bound complement regulators shown in gray boxes.
